Torsades de Pointes leads to Increased uncoordinated cardiac contraction
Key event relationship 3408, AOP-Wiki
Upstream event: Torsades de Pointes
Downstream event: Increased uncoordinated cardiac contraction

Part of:
- Inhibiton of L-Type Calcium Channels leading to heart failure via QT interval prolongation and Torsades de Pointes (TdP) (AOP 552)